Organism: Rattus norvegicus
Assembly: Heterodimer

Components:
1. Calcrl (Calcitonin gene-related peptide type 1 receptor, UniProt Q63118), 1 copy
2. Ramp3 processed chain (Receptor activity-modifying protein 3, UniProt Q9JJ73-PRO_0000030178), 1 copy

Ligands: Adrenomedullin (AM, ADM) (P43145, PRO_0000000975)
ChEMBL targets: CHEMBL2109239
Evidence: biological system reconstruction evidence based on homology evidence used in manual assertion (ECO:0005610)
References: PMID 10347248, PMID 18687416, PMID 21649645, PMID 24115156

Complex: Adrenomedullin receptor AM2 complex
Complex Portal accession: CPX-245
Also called: AM2 complex; CALRL-RAMP3 complex; ADM2 receptor; Adrenomedullin receptor AM2; CALCRL/RAMP3

A transmembrane, G-protein-coupled signalling receptor complex that serves as the adrenomedullin (AM) receptor to control neovascularization and the stabilization of vascular integrity. AM, a polypeptide, belongs to the calcitonin family of peptides. It is produced by vascular smooth muscle cells and endothelial cells and has strong hypotensive and vasodilation activity. RAMP3 is responsible for transporting CALCRL to the plasma membrane.

Properties: Consisting of the calcitonin receptor-like receptor (CALCRL), a class B G-protein-coupled receptor, and RAMP3, a receptor activity-modifying protein. The ligand binding site resides in the dimerization-interface of the extracellular domains. Complex may also exist with CALCRL as dimer.

Gene Ontology: adrenomedullin binding (GO:1990409); adrenomedullin receptor activity (GO:0001605); adrenomedullin receptor complex (GO:1903143); adenylate cyclase-activating G-protein coupled receptor signaling pathway (GO:0007189); adrenomedullin receptor signaling pathway (GO:1990410); calcitonin gene-related polypeptide receptor activity (GO:0001635)